starch biosynthesis

13 reactions in ModelSEED biochemistry, ordered through shared intermediates.

1. ATP:alpha-D-glucose-1-phosphate adenylyltransferase (rxn00695): ATP + H+ + Glucose-1-phosphate <=> PPi + ADPglucose. EC 2.7.7.27; dG'0 -0.1 +/- 0.0 kcal/mol (openTECR)
2. unnamed reaction (rxn41005): ADPglucose + 1-4-alpha-D-Glucan <=> ADP + Alpha-Amyloses. EC 2.4.1.242
3. unnamed reaction (rxn40630): Amylopectin + Alpha-Amyloses <=> Starch
4. alpha-D-Glucose 1-phosphate 1,6-phosphomutase (rxn00704): Glucose-1-phosphate <=> D-glucose-6-phosphate. EC 5.4.2.2, 5.4.2.5; dG'0 -1.7 +/- 0.6 kcal/mol (openTECR)
5. Glucose 6 Phosphate Isomerase (rxn33838): D-glucose-6-phosphate <=> beta-D-Fructose 6-phosphate. EC 5.3.1.9; dG'0 0.7 +/- 0.3 kcal/mol (openTECR)
6. glucose-6-phosphate isomerase (rxn20522): beta-D-Glucose 6-phosphate <=> beta-D-Fructose 6-phosphate. EC 5.3.1.9; dG'0 0.7 +/- 0.3 kcal/mol (openTECR)
7. beta-D-Glucose 6-phosphate ketol-isomerase (rxn02380): beta-D-Glucose 6-phosphate <=> D-fructose-6-phosphate. EC 5.3.1.9; dG'0 0.7 +/- 0.3 kcal/mol (openTECR)
8. ADP-glucose:1,4-alpha-D-glucan 4-alpha-D-glucosyltransferase (rxn06165): ADP => ADPglucose. EC 2.4.1.21; dG'0 -62.3 +/- 1.7 kcal/mol (dGPredictor)
9. phosphoglucose mutase (rxn20583): Glucose-1-phosphate <=> alpha-D-Glucose 6-phosphate. EC 5.4.2.2; dG'0 -1.7 +/- 0.6 kcal/mol (openTECR)
10. unnamed reaction (rxn45117): 1-4-alpha-D-Glucan <=> Alpha-6-alpha-14-glucans
11. unnamed reaction (rxn44453): Alpha-6-alpha-14-glucans <=> Amylopectin
12. unnamed reaction (rxn48441): H2O <=> Malto-Oligosaccharides
13. unnamed reaction (rxn46914): Alpha-Amyloses <=> Amylopectin

Classes: Glycogen and Starch Biosynthesis; Polysaccharide Biosynthesis; Glycan Biosynthesis; Glycan Pathways; Carbohydrate Biosynthesis

Contains: D-sorbitol biosynthesis I